MNXR155935: DM lps

Reaction: Lps c [side 1] = Lps c [side 2]
Mass and charge balanced. Transport between compartments.
Compounds:
- Lps c (MNXM1093314; biggM:lps)

The same reaction in each source database:
- BiGG DM_lps_c (DM lps): Lps c [model boundary] = Lps c [cytosol]
